Ubiquinone biosynthesis in Paracoccus denitrificans (strain Pd 1222)

Class: Cofactor biosynthesis

Member: Ubiquinone/menaquinone biosynthesis C-methyltransferase UbiE, gene ubiE (Pden_4511), UniProt A1BAN1, EC 2.1.1.163, 2.1.1.201
  a 2-demethylmenaquinol + S-adenosyl-L-methionine = a menaquinol + S-adenosyl-L-homocysteine + H(+) [RHEA:42640]
  a 2-methoxy-6-(all-trans-polyprenyl)benzene-1,4-diol + S-adenosyl-L-methionine = a 5-methoxy-2-methyl-3-(all-trans-polyprenyl)benzene-1,4-diol + S-adenosyl-L-homocysteine + H(+) [RHEA:28286]
  Function: Methyltransferase required for the conversion of demethylmenaquinol (DMKH2) to menaquinol (MKH2) and the conversion of 2-polyprenyl-6-methoxy-1,4-benzoquinol (DDMQH2) to 2-polyprenyl-3-methyl-6-methoxy-1,4-benzoquinol (DMQH2).
  Evidence for the pathway: by sequence model
